Organism: Clostridium novyi NT
Source: RegPrecise 3
Regulator type: RNA regulatory element
Size: 1 genes in 1 operons
Method: comparative genomics reconstruction; positions are relative to the first gene's start codon

Regulated operons:
- argS. Element: AAAATTCGATGATAA... at -295 (score 87). Genes: argS (NT01CX_1587): Arginyl-tRNA synthetase (EC 6.1.1.19).

Regulon: T-box(Arg) regulon
Biological process: Amino acid metabolism
Effector: Arg-tRNA
Regulator family: RF00230
Regulog: T-box(Arg) - Clostridiaceae
